TyrR-Tyrosine DNA-binding transcriptional repressor (Transcriptional regulatory protein TyrR, tyrR, UniProt P07604)

Organism: Escherichia coli K-12
Cofactors: L-Tyrosine

Function
Involved in transcriptional regulation of aromatic amino acid biosynthesis and transport. Modulates the expression of at least 8 unlinked operons. Seven of these operons are regulated in response to changes in the concentration of the three aromatic amino acids (phenylalanine, tyrosine and tryptophan). These amino acids are suggested to act as co-effectors which bind to the TyrR protein to form an active regulatory protein. In most cases TyrR causes negative regulation, but positive effects on the tyrP gene have been observed at high phenylalanine concentrations.

Reactions it takes part in
TyrR + L-Tyrosine => TyrR-Tyrosine DNA-binding transcriptional repressor

Regulation
TyrR-Tyrosine DNA-binding transcriptional repressor inhibits (-) Promoter